Kinetic measurements of one enzymatic reaction
Lactococcus lactis subsp. cremoris: bleomycin hydrolase (EC 3.4.22.40), pepC (Q04723). Source: Experimental evidence for the essential role of the C-terminal residue in the strict aminopeptidase activity of the thiol aminopeptidase PepC, a bacterial bleomycin hydrolase (PMID 9371686).
  forward direction
  forward direction; inhibited by E64
  values for mutant delta-Ala435, pH 6.5, 37.0 °C: Km(N-Benzoyl-D-arginine-4-nitroanilide) 0.00464 M, kcat(N-Benzoyl-D-arginine-4-nitroanilide) 0.03 s^-1

Reaction: H2O + N-Benzoyl-D-arginine-4-nitroanilide <-> 4-Nitroaniline + N-Benzoyl-D-arginine (SABIO-RK)